Pathway figure: The mechanisms involved in the transformation from NSCLC to SCLC
Paper: The clinicopathologic of pulmonary adenocarcinoma transformation to small cell lung cancer. Haiyan Yang, et al. Medicine (Baltimore). 2019 Mar;98(12):e14893. PMC6708892, F4
Possible Homo sapiens genes, matched automatically to the figure's text: CDK5, RB1, TP53, MYC
Possible Mus musculus genes, matched automatically to the figure's text: Cdk5, Rb1, Myc

Caption: The mechanisms involved in the transformation from NSCLC to SCLC. They include RB1 loss, TP53 mutations, MYC amplification and alvelor type II cells proliferation. The most underlying signaling pathway is the ASCL1 target CDK5 activity and inactivation of RB by phosphorylation. With inactivated RB, p53 mutated cells have a selective advantage. ASCL1 = achaete-scute homolog 1, CDK5 = cyclin-dependent kinase 5, RB1 = retinoblastoma 1, SCLC = small cell lung carcinoma.
